Reaction: ATP + N-Pentylpantothenamide 4-phosphate <-> Diphosphate + 3'-Dephospho-ethyldethia-CoA (SABIO-RK)

Escherichia coli: pantetheine-phosphate adenylyltransferase (EC 2.7.7.3). Source: The antibiotic activity of N-pentylpantothenamide results from its conversion to ethyldethia-coenzyme a, a coenzyme a antimetabolite (PMID 12372838).
  ATP + N-Pentylpantothenamide 4-phosphate => 3'-Dephospho-ethyldethia-CoA + Diphosphate; rate law Michaelis-Menten; recombinant; pH 7.6, 25 °C; Km(N-Pentylpantothenamide 4-phosphate) 4.71e-05 ± 8.8e-06 M, kcat/Km(N-Pentylpantothenamide 4-phosphate) 3.12e+05 ± 6.2e+04 M^-1 s^-1, concentration(ATP) 0.0015 M, concentration(unknown compound) 0.01 mg/ml, concentration(N-Pentylpantothenamide 4-phosphate) 1e-05 to 0.00025 M, kcat 14.8 ± 0.9 s^-1